Candidate Homo sapiens genes, from OCR of the figure and alias matching: HSPA5, ALDH2, PIEZO1, NONO
Candidate Mus musculus genes, from OCR of the figure and alias matching: Hspa5, Aldh2, Piezo1, Nono

Caption: Compared with WT mice, Aldh2 E506K mice exhibit elevated PIEZO1 expression due to impaired protein degradation. Shear stress activates PIEZO1 on endothelial cells, leading to the phosphorylation of Akt and eNOS, which promotes NO production and vasodilation. In the scenario of Aldh2 E506K mutation, increased levels of 4‐HNE lead to elevated HSPA5. This enhances the binding of HSPA5 to PIEZO1, thereby promoting PIEZO1 stability by suppressing its degradation via the lysosomal pathway. This results in elevation of PIEZO1 and the subsequent activation of downstream Akt/eNOS vessel dilation pathway, leading to reduced blood pressure. eNOS indicates endothelial nitric oxide synthase; NO, nitric oxide; p‐Akt, phosphorylated Akt; PIEZO1, piezo‐type mechanosensitive ion channel component 1; and WT, wild‐type
Paper: ALDH2 rs671 Variant Lowers Blood Pressure Via the Endothelial HSPA5–PIEZO1–eNOS Pathway. Huaqing Ye, et al. J Am Heart Assoc. 2026 Jan 06;15(1). PMC12909009, F9
Pathway figure: Study summary
